Chaperone protein DnaK (dnaK, UniProt P0A6Y8)

Organism: Escherichia coli K-12

Function
Plays an essential role in the initiation of phage lambda DNA replication, where it acts in an ATP-dependent fashion with the DnaJ protein to release lambda O and P proteins from the preprimosomal complex. DnaK is also involved in chromosomal DNA replication, possibly through an analogous interaction with the DnaA protein. Also participates actively in the response to hyperosmotic shock.

Reactions it takes part in
Chaperone protein DnaK => Chaperone protein DnaK